Dioscin alleviates alcoholic liver fibrosis by attenuating hepatic stellate cell activation via the TLR4/MyD88/NFKB signaling pathway
Dioscin alleviates alcoholic liver fibrosis by attenuating hepatic stellate cell activation via the TLR4/MyD88/NF-κB signaling pathway. Min Liu, et al. Sci Rep. 2015;5:18038. PMC4674875, F9

Dioscin decreased the level of intracellular MyD88 by down-regulating the expression of TLR4, leading to the attenuation of inflamma- tion, which in turn, blocked the activation of NF-κB, resulting in the inhibition of HSCs activation.

Possible Homo sapiens genes, matched automatically to the figure's text: MYD88, TLR4, IRF6, NFKB1
